Organism: Homo sapiens

Regulation collected from pathway and interaction resources:
PLK1 (Serine/threonine-protein kinase PLK1) inhibits [this gene product] [PhosphoSite, SIGNOR, iPTMnet; PMID 24596092, 31118282]
ATM (Serine-protein kinase ATM) acts on [this gene product] [SPIKE; PMID 17525332]
Signalling regulators without a cited paper, each acts on [this gene product]: TRIM24 [PhosphoPoint]
Phosphorylation at Ser102 by PLK1 [PhosphoSite, SIGNOR; PMID 31118282]
Binding partners, no direction known: CEP126 [HPRD, SPIKE; PMID 16169070, 17145710]; EEF1A1 [HPRD, SPIKE; PMID 16169070]; FNDC8 [HINT, HuRI, IntAct; PMID 33961781, 32296183]; IGSF21 [HPRD, SPIKE; PMID 16169070, 17145710]; INPP5K [HINT, HuRI, IntAct; PMID 33961781, 25416956, 29892012, 32296183]; KAT5 [HPRD, SPIKE; PMID 16169070]; KRT15 [HPRD, SPIKE; PMID 16189514]; LRIF1 [HPRD, SPIKE; PMID 16169070]; MAD2L1 [BioGRID, HINT, HPRD, HuRI, IntAct, SPIKE; PMID 12456649, 16525508, 18022368, 21666598, 21772247, 25502805, 26496610, 29973720, 31118282, 33961781, 25416956, 31515488, 32296183, 16189514]; PTN [HPRD, SPIKE; PMID 16169070, 16713569]; SETDB1 [HPRD, SPIKE; PMID 16169070]; TP53 [HPRD, SPIKE; PMID 16169070, 16713569]; ZBTB14 [HuRI, IntAct; PMID 25416956, 32296183]

Intercellular roles and location: intracellular

Target: MAD2L1BP
Identifier: Q15013
Protein name: MAD2L1-binding protein